# Fgf12-Scn11a complex
Organism: Rattus norvegicus
Source: CORUM 5.0

Subunits:
- Fgf12
- Scn11a